MNXR106379: catechol:oxygen oxidoreductase (dimerizing)

Reaction: 2 dibenzo[1,4]dioxin-2,3-dione (MNXM4568) + 6 H2O (WATER) = 4 catechol (MNXM731896) + 3 O2 (MNXM735438)
Mass and charge balanced.
EC numbers: 1.1.3.14 (catechol oxidase (dimerizing)); 1.10.3.1 (catechol oxidase)

The same reaction in each source database:
- KEGG R00080 (catechol:oxygen oxidoreductase (dimerizing)): 4 Catechol + 3 Oxygen <=> 6 H2O + 2 Dibenzo[1,4]dioxin-2,3-dione
- MetaCyc CATECHOL-OXIDASE-DIMERIZING-RXN: 4 catechol + 3 dioxygen => 6 H2O + 2 dibenzo[1,4]dioxin-2,3-dione
- Rhea 12809: 4 catechol + 3 O2 = 2 dibenzo[1,4]dioxin-2,3-dione + 6 H2O
- ModelSEED rxn00057 (Catechol:oxygen oxidoreductase (dimerizing); R00080; catechol oxidase (dimerizing); catechol:oxygen oxidoreductase (dimerizing)): 3 O2 + 4 Catechol = 6 H2O + 2 Dibenzo[1,4]dioxin-2,3-dione
